Reaction: NAD+ + trans-2-Hexene-1-ol <-> NADH + H+ + trans-2-Hexene-1-al (SABIO-RK)

Homo sapiens: alcohol dehydrogenase (EC 1.1.1.1), ADH5 (P11766). Source: Hydrophobic anion activation of human liver chi chi alcohol dehydrogenase (PMID 2043614).
  - trans-2-Hexene-1-ol + NAD+ => trans-2-Hexene-1-al + NADH + H+; tissue liver; cofactor Zn2+; rate law Michaelis-Menten; pH 10, 25 °C; Km(trans-2-Hexene-1-ol) 0.0009 M, kcat 4.067 s^-1, concentration(NAD+) 0.0025 M, kcat/Km(trans-2-Hexene-1-ol) 4533 M^-1 s^-1